One subsystem of OptFlux repository model iCyc792, a genome-scale metabolic model of an organism that the file does not name: 7 reactions and 8 genes.
The model file names no subsystems; reactions are grouped by the subsystem or pathway that their identifiers have in BiGG, VMH, KEGG or MetaCyc, so a group may be only a fragment of its pathway.

- NADP + Isocitrate ⇌ 2-Oxoglutarate + CO2 + NADPH in the cytosol. Isocitrate:NADP+ oxidoreductase (decarboxylating) (EC 1.1.1.42), encoded by PCC7424_0313.
- 2 H2O + ATP + 5-Oxoproline → L-Glutamate + H+ + ADP + Phosphate in the cytosol. 5-Oxoproline amidohydrolase (ATP-hydrolysing) (EC 3.5.2.9), encoded by PCC7424_3529 or PCC7424_3534.
- L-Glutamate + ATP + L-Cysteine → H+ + ADP + Phosphate + gamma-Glutamylcysteine in the cytosol. L-Glutamate:L-cysteine gamma-ligase (ADP-forming) (EC 6.3.2.2), encoded by PCC7424_4239.
- ATP + Glycine + gamma-Glutamylcysteine → H+ + ADP + Phosphate + GSH in the cytosol. gamma-L-Glutamyl-L-cysteine:glycine ligase (ADP-forming) (EC 6.3.2.3), encoded by PCC7424_3299.
- NADP + 2 GSH ⇌ H+ + NADPH + Oxidized glutathione in the cytosol. glutathione:NADP+ oxidoreductase (EC 1.8.1.7), encoded by PCC7424_4332.
- H2O + Cys-Gly ⇌ L-Cysteine + Glycine in the cytosol. membrane alanyl aminopeptidase (EC 3.4.11.2), encoded by PCC7424_4277.
- Cadaverine + S-Adenosylmethioninamine → H+ + 5-Methylthioadenosine + Aminopropylcadaverine in the cytosol. S-adenosylmethioninamine:cadaverine 3-aminopropyltransferase (EC 2.5.1.16), encoded by PCC7424_4961.

Genes: PCC7424_0313, PCC7424_4332, PCC7424_3529, PCC7424_3534, PCC7424_3299, PCC7424_4277, PCC7424_4239, PCC7424_4961

Subsystem: Glutathione metabolism